Organism: Homo sapiens

Regulation collected from pathway and interaction resources:
- ATM (Serine-protein kinase ATM) acts on [this gene product] [SPIKE; PMID 17525332]
- Signalling regulators without a cited paper, each inhibits [this gene product]: DBP [Wang]
- AR (Androgen receptor) induces transcription of [this gene product] [ExTRI, HTRIdb; PMID 20432434, 20610535]
- Binding partners, no direction known: ATG9A [HPRD, SPIKE; PMID 16169070]; CARM1 [HPRD, Lit-BM-17, SPIKE; PMID 14500758]; DMAP1 [HINT, InnateDB; PMID 33961781, 38331872, 14966270]

Intercellular roles and location: intracellular

Target: SRCAP
Identifier: Q6ZRS2
Protein name: Chromatin remodeling protein SRCAP